Curated chemical-gene interactions, Comparative Toxicogenomics Database
Organism: Rattus norvegicus

The compound results in decreased activity of protein:
- Cyp19a1 (PMID 39746524)

Interactions in context:
- the compound inhibits the reaction [Freund's Adjuvant results in increased secretion of IL1B protein] (PMID 38056805)
- the compound inhibits the reaction [Freund's Adjuvant results in increased secretion of IL6 protein] (PMID 38056805)
- the compound inhibits the reaction [Freund's Adjuvant results in increased phosphorylation of NFKB1 protein] (PMID 38056805)
- the compound inhibits the reaction [Freund's Adjuvant results in decreased expression of NFKBIA protein] (PMID 38056805)
- the compound inhibits the reaction [Lipopolysaccharides results in increased expression of NOS2 mRNA] (PMID 18838107)
- the compound inhibits the reaction [Freund's Adjuvant results in increased expression of PTGS2 protein] (PMID 38056805)
- the compound inhibits the reaction [Freund's Adjuvant results in increased secretion of TNF protein] (PMID 38056805)
- the compound inhibits the reaction [Lipopolysaccharides results in increased expression of TNF mRNA] (PMID 18838107)
- the compound inhibits the reaction [Lipopolysaccharides results in increased expression of TNF protein] (PMID 18838107)

Compound: bisdemethoxycurcumin (MeSH C034786)
